# L-histidine degradation I (HISDEG-PWY)

Organism: Pseudomonas aeruginosa PAO1
Source: PAMDB

## Proteins
urocanase urocanate hydratase (hutU, PA5100); histidine ammonia-lyase (hutH, PA5098); imidazolone-5-propionate hydrolase HutI (hutI, PA5092)

## Metabolites
Water; Ammonium; formamide; urocanate; L-glutamate; L-Histidine; 4-imidazolone-5-propanoate; N-formimino-L-glutamate

## Reactions of these enzymes among the pathway's metabolites
1. L-histidine => ammonium + urocanate; enzyme: histidine ammonia-lyase (hutH)